Organism: Albidiferax ferrireducens (strain ATCC BAA-621 / DSM 15236 / T118) (Rhodoferax ferrireducens)

Sub-pathway: 5-amino-1-(5-phospho-D-ribosyl)imidazole-4-carboxamide from 5-amino-1-(5-phospho-D-ribosyl)imidazole-4-carboxylate
Step 1 of 2: Phosphoribosylaminoimidazole-succinocarboxamide synthase, gene purC (Rfer_0203), UniProt Q222U2, EC 6.3.2.6
  5-amino-1-(5-phospho-D-ribosyl)imidazole-4-carboxylate + L-aspartate + ATP = (2S)-2-[5-amino-1-(5-phospho-beta-D-ribosyl)imidazole-4-carboxamido]succinate + ADP + phosphate + 2 H(+) [RHEA:22628]
  Evidence for the pathway: by sequence model

Sub-pathway: N(2)-formyl-N(1)-(5-phospho-D-ribosyl)glycinamide from N(1)-(5-phospho-D-ribosyl)glycinamide (formate route)
Step 1 of 1: Formate-dependent phosphoribosylglycinamide formyltransferase, gene purT (Rfer_3559), UniProt Q21SJ0, EC 6.3.1.21
  N(1)-(5-phospho-beta-D-ribosyl)glycinamide + formate + ATP => N(2)-formyl-N(1)-(5-phospho-beta-D-ribosyl)glycinamide + ADP + phosphate + H(+) [RHEA:24829]
  Evidence for the pathway: by sequence model

Sub-pathway: 5-amino-1-(5-phospho-D-ribosyl)imidazole from N(2)-formyl-N(1)-(5-phospho-D-ribosyl)glycinamide
Step 2 of 2: Phosphoribosylformylglycinamidine cyclo-ligase, gene purM (Rfer_2512), UniProt Q21VH4, EC 6.3.3.1
  2-formamido-N(1)-(5-O-phospho-beta-D-ribosyl)acetamidine + ATP = 5-amino-1-(5-phospho-beta-D-ribosyl)imidazole + ADP + phosphate + H(+) [RHEA:23032]
  Location: Cytoplasm
  Evidence for the pathway: by sequence model

Pathway: IMP biosynthesis via de novo pathway (purine metabolism) in Albidiferax ferrireducens (strain ATCC BAA-621 / DSM 15236 / T118) (Rhodoferax ferrireducens).
